MAPK14: innate immunity interactions
Curated in InnateDB. Organism: Homo sapiens.

- MAPK14 physically associates with GSTP1 (physical association; GSTP1 DNA). coimmunoprecipitation, epithelial cell, cervical cancer cell line, PMID 16636664
- MAPK14 physically associates with PPP2CA (physical association). anti bait coimmunoprecipitation, mast cell, leukemia cell line, PMID 15316034